SLC27A2, solute carrier family 27 (fatty acid transporter), member 2 (Macaca mulatta)

Lipid-related gene in the LIPID MAPS Proteome Database (LMP014851). Gene ID 715237. UniProt F7G4F8, F7HFR8.

Alternate names: solute carrier family 27 (fatty acid transporter), member 2; Very long-chain acyl-CoA synthetase;
Map Location: chromosome:7
KEGG pathways: Peroxisome; PPAR signaling pathway
GO function: catalytic activity (IEA)
Domains: AMP-binding enzyme C-terminal domain; AMP-dependent synthetase/ligase